A biochemical reaction

Equation:
1-Acylglycerol + H2O <=> Glycerol + Fatty acid

Compounds:
- H2O (C00001, H2O)
- Glycerol (C00116, C3H8O3)
- Fatty acid (C00162, CHO2R)
- 1-Acylglycerol (C01885, C4H7O4R)

Substrate-product pairs:
- Fatty acid / 1-Acylglycerol (RC00020)
- Glycerol / 1-Acylglycerol (RC00041)

Pathways:
- Glycerolipid metabolism (map00561)
- Metabolic pathways (map01100)
- Biosynthesis of secondary metabolites (map01110)

Modules:
- Acylglycerol degradation (M00098)

Name of this reaction: 1-acylglycerol acylhydrolase
KEGG reaction R01351

Enzymes:
- acylglycerol lipase (EC 3.1.1.23)

Orthologs:
- acylglycerol lipase (MGLL, K01054): human MGLL; budding yeast YJU3; Arabidopsis AT1G11090, AT1G18360, AT1G73480
- abhydrolase domain-containing protein 16A (ABHD16A, K25824): human ABHD16A
- acylglycerol lipase (MGL2, K28801)

Comment:
- see R01352 (2-acyl type reaction)

Cross-references:
- RHEA: 34022
